Protein-with-sequence-TSAVLQ (cpd27988) in ModelSEED biochemistry

Synonyms: a protein with-sequence TSAVLQ

MetaCyc Protein-with-sequence-TSAVLQ

Formed in:
- Protein-with-sequence-TSAVLQSGFRK-NH2 <=> Protein-with-sequence-SGFRK-NH2 + Protein-with-sequence-TSAVLQ (rxn21428, EC 3.4.22.69)
- H2O + Protein-with-sequence-TSAVLQSGFRK-NH2 <=> Protein-with-sequence-SGFRK-NH2 + Protein-with-sequence-TSAVLQ (rxn47098)